a quinol (cpd39798) in ModelSEED biochemistry

formula C6H2O2R4, charge 0; SMILES *c1c(*)c(O)c(*)c(*)c1O

Synonyms: 1,4-benzoquinols; a 1,4-benzoquinol; benzene-1,4-diols

ChEBI 24646

Formed in:
- a_quinone + a (2R)-2-hydroxycarboxylate <=> H+ + a quinol + a 2-oxocarboxylate (rxn48674)
- H+ + Reduced nicotinamide riboside + a_quinone <=> N-Ribosylnicotinamide + a quinol (rxn48751)
- H2O + a_quinone + an_aldehyde <=> a quinol + a carboxylate (rxn48867)
- Glycerol-3-phosphate + a_quinone <=> Glycerone-phosphate + a quinol (rxn49245)
- a_quinone + [DsbA protein]-dithiol <=> a quinol + [DsbA protein]-disulfide (rxn49378)
- Quinate + a_quinone <=> 5-Dehydroquinate + a quinol (rxn49563)
- L-Proline + a_quinone <=> H+ + 1-Pyrroline-5-carboxylate + a quinol (rxn49572)
- S-Dihydroorotate + a_quinone <=> Orotate + a quinol (rxn49931)
- H+ + H2S + a_quinone <=> S + a quinol (rxn49937)
- 9,9'-Di-cis-zeta-carotene + 2 a_quinone <=> 7,9,7',9'-Tetra-cis-lycopene + 2 a quinol (rxn49980)
- 9,9'-Di-cis-zeta-carotene + a_quinone <=> 7,9,9'-tricis-Neurosporene + a quinol (rxn49981)
- 7,9,9'-tricis-Neurosporene + a_quinone <=> 7,9,7',9'-Tetra-cis-lycopene + a quinol (rxn49982)
- Succinate + a_quinone <=> Fumarate + a quinol (rxn51194)
- H2O + D-Amino acid + a_quinone <=> NH3 + a quinol + a 2-oxocarboxylate (rxn52196)
- L-Malate + a_quinone <=> Oxaloacetate + a quinol (rxn52199)
- NADH + H+ + a_quinone <=> NAD + a quinol (rxn52227)
- NADPH + H+ + a_quinone <=> NADP + a quinol (rxn52228)
- Shikimate + a_quinone <=> 3-Dehydroshikimate + a quinol (rxn52393)
- D-Glucose + a_quinone <=> Gluconolactone + a quinol (rxn52456)
- Formate + H+ + a_quinone <=> CO2 + a quinol (rxn52653)
- H2O + CO + a_quinone <=> CO2 + H+ + a quinol (rxn52707)
- n-Butanol + a_quinone <=> Butanal + a quinol (rxn52839)
- H2O + 2 a_quinone + (-)-DCA-C <=> H+ + (-)-DCA-CC + 2 a quinol (rxn52843)
- a_quinone + (-)-DCA-C <=> (-)-DCA-CL + a quinol (rxn52844)
- H2O + a_quinone + (-)-DCA-CL <=> H+ + (-)-DCA-CC + a quinol (rxn52845)
- H2O + 2 a_quinone + (+)-DCA-C <=> H+ + (+)-DCA-CC + 2 a quinol (rxn52849)
- a_quinone + (+)-DCA-C <=> (+)-DCA-CL + a quinol (rxn52850)
- H2O + a_quinone + (+)-DCA-CL <=> H+ + (+)-DCA-CC + a quinol (rxn52851)
- H+ + Sulfite + H2S + a_quinone <=> H2S2O3 + a quinol (rxn53008)
- H2O + Sulfite + a_quinone <=> Sulfate + H+ + a quinol (rxn53011)
- H2O + a_quinone + L-methionyl-[protein] <=> a quinol + L-methionyl-(S)-S-oxide-[protein] (rxn53117)
- H2O + a_quinone + L-methionyl-[protein] <=> a quinol + L-methionyl-(R)-S-oxide-[protein] (rxn53118)
- D-Lactate + a_quinone <=> Pyruvate + a quinol (rxn53156)
- H2O + Selenite + a_quinone <=> Selenate + a quinol (rxn53187)
- 2 H+ + Donor-H2 + a_quinone <=> Sulfur-Acceptors + a quinol (rxn53222)
- trans-4-Hydroxy-L-proline + a_quinone <=> H+ + 3-Hydroxy-L-1-pyrroline-5-carboxylate + a quinol (rxn53325)
- GSH + H+ + H2S + a_quinone <=> S-Sulfanylglutathione + a quinol (rxn53835)
- NADH [inside] + 5 H+ [inside] + a_quinone [inside] <=> NAD [inside] + 4 H+ [outside] + a quinol [inside] (rxn54367)
- NADPH [inside] + 5 H+ [inside] + a_quinone [inside] <=> NADP [inside] + 4 H+ [outside] + a quinol [inside] (rxn54368)
- (S)-2-Hydroxyglutarate + a_quinone <=> 2-Oxoglutarate + a quinol (rxn54521)
- a_quinone + [DsbB protein]-dithiol <=> a quinol + [DsbB protein]-disulfide (rxn55092)
- ProtoporphyrinogenIX + 3 a_quinone <=> Protoporphyrin + 3 a quinol (rxn55772)
Consumed in:
- a quinol [inside] + 2 Fe(III)-[cytochrome c] [outside] <=> 2 H+ [outside] + a_quinone [inside] + 2 Fe(II)-[cytochrome c] [outside] (rxn48685)
- O2 + Methane + a quinol <=> H2O + Methanol + a_quinone (rxn49951)
- H+ + a quinol + oxidized coenzyme F420-(gamma-L-Glu)(n) <=> a_quinone + reduced coenzyme F420-(gamma-L-Glu)(n) (rxn51035)
- O2 + 2 a quinol <=> 2 H2O + 2 a_quinone (rxn53881)
- H+ + Nitrate + a quinol <=> H2O + Nitrite + a_quinone (rxn54033)